Glutathione biosynthesis in Drosophila melanogaster (Fruit fly)

Class: Sulfur metabolism

Sub-pathway: glutathione from L-cysteine and L-glutamate
Step 1 of 2: Glutamate--cysteine ligase, gene Gclc, UniProt Q9W3K5, EC 6.3.2.2
  L-cysteine + L-glutamate + ATP => gamma-L-glutamyl-L-cysteine + ADP + phosphate + H(+) [RHEA:13285]
  (2S)-2-aminobutanoate + L-glutamate + ATP = gamma-L-glutamyl-(2S)-2-aminobutanoate + ADP + phosphate + H(+) [RHEA:72067]
  Function: Catalyzes the ATP-dependent ligation of L-glutamate and L-cysteine and participates in the first and rate-limiting step in glutathione biosynthesis.
  Evidence for the pathway: by similarity
